Organism: Mus musculus

Ligands in cell-cell communication lists:
- Efna1 (Ephrin-A1): listed by Baccin 2020, Cain 2020, CellChatDB v2, CellTalkDB, ConnectomeDB2025, Ding 2016, LIANA mouse consensus, NicheNet v1, OmniPath ligrecextra, Skelly 2018; EPHA signalling; cell-cell contact; inferred from the human pair; stimulation; secreted ligand; curators' verdict: correct; PMID 15114347, 11114742, 9330863, 11146556, 14692877, 15777695, 22568954, 32170114, 7973638, 20505120, 22244754, 8755474, 9576626, 11248553, 19525919, 8139691, 24003208, 19573808, 35124461, 18988627, 23331499
- Efna2 (Ephrin-A2): listed by Baccin 2020, Cain 2020, CellChatDB v2, CellTalkDB, ConnectomeDB2025, Ding 2016, LIANA mouse consensus, NicheNet v1, OmniPath ligrecextra, Skelly 2018; EPHA signalling; cell-cell contact; stimulation; membrane ligand; curators' verdict: correct; PMID 15114347, 8755474, 11114742, 15777695, 22568954, 24003208, 23331499, 10072375, 9267020, 18988627
- Efna3 (Ephrin-A3): listed by Baccin 2020, Cain 2020, CellChatDB v2, CellTalkDB, ConnectomeDB2025, Ding 2016, LIANA mouse consensus, NicheNet v1, OmniPath ligrecextra, Skelly 2018; EPHA signalling; cell-cell contact; inferred from the human pair; stimulation; membrane ligand; curators' verdict: not expressed; PMID 15114347, 11114742, 9330863, 12907451, 15777695, 22568954, 24003208
- Efna4 (Ephrin-A4): listed by Baccin 2020, Cain 2020, CellChatDB v2, CellTalkDB, ConnectomeDB2025, Ding 2016, LIANA mouse consensus, NicheNet v1, OmniPath ligrecextra, Skelly 2018; EPHA signalling; cell-cell contact; inferred from the human pair; stimulation; membrane ligand; curators' verdict: not expressed; PMID 15114347, 11114742, 10607706, 15777695, 22568954, 34484860, 9330863, 8755474, 24003208, 9576626, 23331499
- Efna5 (Ephrin-A5): listed by Baccin 2020, Cain 2020, CellChatDB v2, CellTalkDB, ConnectomeDB2025, Ding 2016, LIANA mouse consensus, NicheNet v1, OmniPath ligrecextra, Skelly 2018; EPHA signalling; cell-cell contact; inferred from the human pair; stimulation; membrane ligand; curators' verdict: correct; PMID 15114347, 11114742, 29800803, 15777695, 22568954, 20228801, 22570727, 20505120, 9330863, 33961781, 24003208, 9245480
- Efnb1 (Ephrin-B1): listed by NicheNet v1, OmniPath ligrecextra; predicted; PMID 35922511
- App (Amyloid-beta precursor protein): listed by NicheNet v1; predicted
- Cdh5 (Cadherin-5): listed by NicheNet v1; predicted
- Dsc2 (Desmocollin-2): listed by NicheNet v1; predicted
- Dsg2 (Desmoglein-2): listed by NicheNet v1; predicted
- EFNA6: listed by Yuzwa 2016
- EFNA7: listed by Yuzwa 2016
- Efnb2 (Ephrin-B2): listed by NicheNet v1; predicted
- Efnb3 (Ephrin-B3): listed by NicheNet v1; predicted
- Ephb6 (Ephrin type-B receptor 6): listed by ConnectomeDB2025; inferred from the human pair; PMID 21737611
- Itgb1 (Integrin beta-1): listed by NicheNet v1; predicted
- Jag2 (Protein jagged-2): listed by NicheNet v1; predicted
- Pcdh7: listed by NicheNet v1; predicted
- Ret (Proto-oncogene tyrosine-protein kinase receptor Ret): listed by NicheNet v1; predicted
- Rtn4 (Reticulon-4): listed by NicheNet v1; predicted

Receptor: Epha2
Protein name: Ephrin type-A receptor 2